Simvastatin
Bos taurus, Comparative Toxicogenomics Database, MeSH D019821

Simvastatin results in decreased expression of protein:
- GNAS, GNB1, GNG2 (PMID 22144680)
- EDN1, NOS3 (PMID 9637705)

Simvastatin results in decreased phosphorylation of protein:
- AKT1, EIF4EBP1, MTOR (PMID 22144680)
- VASP (PMID 19332549)

Simvastatin results in increased expression of mRNA:
- NOS3, THBD (PMID 16375908)
- GNAS (PMID 22144680)

Simvastatin results in decreased expression of mRNA:
- EDN1 (PMID 11009568)
- SERPINE1 (PMID 16375908)

Simvastatin results in increased activity of protein:
- RAC1, STK11 (PMID 19332549)

Simvastatin results in decreased expression of mRNA alternative form:
- EDN1 (PMID 9637705)

Simvastatin results in decreased activity of protein:
- RHOA (PMID 21289285)

Simvastatin results in increased phosphorylation of protein:
- STK11 (PMID 19332549)

Interactions in context:
- Simvastatin inhibits the reaction [AGT protein modified form inhibits the reaction [[Ionomycin results in increased activity of NOS2 protein] which results in increased chemical synthesis of Nitric Oxide]] (PMID 21289285)
- [Simvastatin results in decreased activity of RHOA protein] inhibits the reaction [AGT protein modified form results in increased expression of ARG1 protein] (PMID 21289285)
- geranylgeranyl pyrophosphate inhibits the reaction [Simvastatin results in decreased phosphorylation of AKT1 protein] (PMID 22144680)
- Mevalonic Acid inhibits the reaction [Simvastatin results in decreased phosphorylation of AKT1 protein] (PMID 22144680)
- CAMKK2 mutant form inhibits the reaction [Simvastatin results in increased activity of STK11 protein] (PMID 19332549)
- CAMKK2 mutant form inhibits the reaction [Simvastatin results in increased phosphorylation of STK11 protein] (PMID 19332549)
- Simvastatin results in increased phosphorylation of and results in increased activity of CAMKK2 protein (PMID 19332549)
- geranylgeranyl pyrophosphate inhibits the reaction [Simvastatin results in decreased expression of EDN1 mRNA] (PMID 11009568)
- Mevalonic Acid inhibits the reaction [Simvastatin results in decreased expression of EDN1 mRNA] (PMID 11009568)
- Mevalonic Acid inhibits the reaction [Simvastatin results in decreased expression of EDN1 mRNA alternative form] (PMID 9637705)
- Simvastatin inhibits the reaction [RHOA results in increased expression of EDN1 mRNA] (PMID 11009568)
- geranylgeranyl pyrophosphate inhibits the reaction [Simvastatin results in decreased phosphorylation of EIF4EBP1 protein] (PMID 22144680)
- Mevalonic Acid inhibits the reaction [Simvastatin results in decreased phosphorylation of EIF4EBP1 protein] (PMID 22144680)
- geranylgeranyl pyrophosphate inhibits the reaction [Simvastatin results in decreased expression of GNAS protein] (PMID 22144680)
- Mevalonic Acid inhibits the reaction [Simvastatin results in decreased expression of GNAS protein] (PMID 22144680)
- geranylgeranyl pyrophosphate inhibits the reaction [Simvastatin results in decreased phosphorylation of MTOR protein] (PMID 22144680)
- Mevalonic Acid inhibits the reaction [Simvastatin results in decreased phosphorylation of MTOR protein] (PMID 22144680)
- geranylgeranyl pyrophosphate inhibits the reaction [Simvastatin results in increased activity of RAC1 protein] (PMID 19332549)
- Mevalonic Acid inhibits the reaction [Simvastatin results in increased activity of RAC1 protein] (PMID 19332549)
- RAC1 mutant form inhibits the reaction [Simvastatin results in increased phosphorylation of STK11 protein] (PMID 19332549)
- Simvastatin inhibits the reaction [Epinephrine results in increased phosphorylation of RAP1A protein] (PMID 22144680)
- geranylgeranyl pyrophosphate inhibits the reaction [Simvastatin results in increased phosphorylation of STK11 protein] (PMID 19332549)
- Mevalonic Acid inhibits the reaction [Simvastatin results in increased phosphorylation of STK11 protein] (PMID 19332549)
- STO 609 inhibits the reaction [Simvastatin results in increased phosphorylation of STK11 protein] (PMID 19332549)
- geranylgeranyl pyrophosphate inhibits the reaction [Simvastatin results in decreased phosphorylation of VASP protein] (PMID 19332549)
- Simvastatin inhibits the reaction [Epinephrine results in increased phosphorylation of VASP protein] (PMID 22144680)
